Mir29a (MGI:MGI:2676904)
Organism: Mus musculus
Type: Gene Ontology causal activity model

Annotated activities:
- Mir29a acts causally upstream of or within negative regulation of gene expression [PMID 21522133]
- Mir29a acts causally upstream of or within long-term synaptic potentiation [PMID 25858512]
- Mir29a acts causally upstream of or within cellular response to lipopolysaccharide [PMID 18762567]
- Mir29a acts causally upstream of or within sensory perception of sound [PMID 23646144]
- Mir29a acts causally upstream of or within tissue remodeling [PMID 18723672]
- Mir29a acts causally upstream of or within cellular response to leukemia inhibitory factor [PMID 20439489]
Other statements:
- Mir29a (part of RISC complex) [PMID 23185045]